serinol biosynthesis

Organisms with evidence: Bradyrhizobium elkanii
Source: MetaCyc

Reaction steps:
1. glycerone phosphate + L-alanine <=> serinol phosphate + pyruvate (EC 2.6.1.M7; RXN-11305)
   enzyme: serinol phosphate ransaminase, gene not recorded; cofactors: pyridoxal 5'-phosphate
   enzyme: serinol phosphate--pyruvate transaminase [Bradyrhizobium elkanii], encoded by rtxA (Q93HS5)
2. serinol phosphate + H2O => serinol + phosphate (EC 3.1.3.-; RXN-11306)
   enzyme: serinol phosphate phosphatase, gene not recorded

Genes (1): rtxA

Identifier: PWY-6456
Synonyms: serinol biosynthesis,2-amino-1,3-propanediol biosynthesis
Pathway class: Amide, Amidine, Amine, and Polyamine Biosynthesis
Expected taxonomic range: Bacteria; Viridiplantae
